enabled by MDY2 Scer
GO-CAM causal activity model. Organism: Saccharomyces cerevisiae S288C.

Activities:
1. protein-macromolecule adaptor activity, enabled by MDY2 [PMID 17441508]

Gene products: MDY2